C4B
Type: protein
Organism: Homo sapiens
Identifier: P0C0L5
Protein name: Complement C4-B

Curated causal relations that act on it:
- Complement C1 complex (complex: C1R, C1S, Complement C1q) up-regulates the activity of C4B by cleavage at Arg756 (KGQAGLQrALEILQE), Arg679 (EKTTRKKrNVNFQKA), Gly1446 (TPLQLFEgRRNRRRR).
  Evidence (PMID 9087411; in vitro): The classical complement activation pathway, like the MELinitiated pathway, involves the generation of a C3-converting complex, C4b2b, through enzymatic activation of C4 and C2. In the C1 complex (C1qr2s2), this specific protease activity is exhibited by C1s after activation of this enzyme by C1r. When C4 is activated, its reactive thiol ester is exposed and C4b binds covalently to nearby amino or hydroxyl groups. The C4-activating abilities of MASP-1 and MASP-2 were compared. Activation of C4 by Ct sand MASP-2 on western blots.
- MASP1 (Mannan-binding lectin serine protease 1) up-regulates the activity of C4B by cleavage at Arg679 (EKTTRKKrNVNFQKA), Gly1446 (TPLQLFEgRRNRRRR), Arg756 (KGQAGLQrALEILQE).
  Evidence (PMID 9087411; in vitro): The classical complement activation pathway, like the MELinitiated pathway, involves the generation of a C3-converting complex, C4b2b, through enzymatic activation of C4 and C2. In the C1 complex (C1qr2s2), this specific protease activity is exhibited by C1s after activation of this enzyme by C1r. When C4 is activated, its reactive thiol ester is exposed and C4b binds covalently to nearby amino or hydroxyl groups. The C4-activating abilities of MASP-1 and MASP-2 were compared. Activation of C4 by Ct sand MASP-2 on western blots.
- MASP2 (Mannan-binding lectin serine protease 2) up-regulates the activity of C4B by cleavage at Arg756 (KGQAGLQrALEILQE), Arg679 (EKTTRKKrNVNFQKA), Gly1446 (TPLQLFEgRRNRRRR).
  Evidence (PMID 17204478; in vitro): MASP-2 cleaves C4 releasing C4a and generating C4b, which attaches covalently to the pathogen surface upon exposure of its reactive thioester. C2 binds to C4b and is also cleaved by MASP-2 to form the C3 convertase (C4b2a).
- CSMD1 (CUB and sushi domain-containing protein 1) down-regulates the quantity of C4B by binding.
  Evidence (PMID 28345259; Homo sapiens): CUB and sushi multiple domains 1 (CSMD1) is a relatively poorly studied large transmembrane protein of 390 kDa composed of 14 N-terminal CUB domains interspersed with complement control protein (CCP) domains followed by 15 consecutive CCP domains. The active domains of CSMD1 were then identified in CCP17-21, which were shown to interact with C4b and C3b and present these complement proteins for degradation by factor